TMEM191A (Homo sapiens): relations recorded in Comparative Toxicogenomics Database

TMEM191A is affected by acrylamide [PMID 32763439]; biochanin A [PMID 12111696]; bisphenol A [PMID 36232920]; butan-1-ol [PMID 29432896]; butanal [PMID 26079696]; copper(II) sulfate [PMID 19549813]; crocidolite asbestos [PMID 29523930]; hydrogen peroxide [PMID 20044591]; paracetamol [PMID 29067470]; perfluorooctanoic acid [PMID 37738295]; propanal [PMID 26079696]; triclosan [PMID 30510588]; valproic acid [PMID 19101580, 26272509, 28001369].